Reaction: (+)-copalyl-diphosphate lyase (decyclizing)
KEGG reaction R06298

Equation:
Geranylgeranyl diphosphate <=> Copalyl diphosphate

Compounds:
Geranylgeranyl diphosphate (C00353, C20H36O7P2)
Copalyl diphosphate (C11901, C20H36O7P2)

Substrate-product pairs:
Geranylgeranyl diphosphate / Copalyl diphosphate (RC00642)

Pathways:
Diterpenoid biosynthesis (map00904)
Metabolic pathways (map01100)
Biosynthesis of secondary metabolites (map01110)

Enzymes:
copalyl diphosphate synthase (EC 5.5.1.12)

Orthologs:
abietadiene/neoabietadiene/copalyl diphosphate synthase (AG22, K12927)
levopimaradiene/copalyl diphosphate synthase (TPS-LAS, LPS, K14041)
isopimara-7,15-diene synthase /copalyl diphosphate synthase (TPS-ISO, K14042)
miltiradiene synthase / copalyl diphosphate synthase (MDS, K18113)
levopimaradiene/neoabietadiene/copalyl diphosphate synthase (LPS, K19571)
phyllocladan-16alpha-ol/copalyl diphosphate synthase (DC1, K20514)

Cross-references:
RHEA: 24319
